ETV2: pathway-derived functional interactions
Reactome functional interaction network. Organism: Homo sapiens.

ETV2 is acted on by [expression control] EGR1.